YNCB0007W (SGD:S000006737)
Organism: Saccharomyces cerevisiae S288C
Type: Gene Ontology causal activity model

Annotated activities:
- YNCB0007W acts in translational elongation [PMID 9023104]
- YNCB0007W has triplet codon-amino acid adaptor activity [PMID 9023104]
Other statements:
- YNCB0007W (located in cytosol) [PMID 9023104]